RHEA:41139: 1-(5Z,8Z,11Z,14Z-eicosatetraenoyl)-sn-glycero-3-phosphocholine + H2O = 1-(5Z,8Z,11Z,14Z-eicosatetraenoyl)-sn-glycero-3-phosphate + choline + H(+)

Left side:
- 1-(5Z,8Z,11Z,14Z-eicosatetraenoyl)-sn-glycero-3-phosphocholine [1-arachidonoyl-sn-glycero-3-phosphocholine]: CHEBI:74344; formula C28H50NO7P, charge 0; SMILES CCCCC/C=C\C/C=C\C/C=C\C/C=C\CCCC(=O)OC[C@@H](O)COP(=O)([O-])OCC[N+](C)(C)C
- H2O [water]: CHEBI:15377; formula H2O, charge 0; SMILES O
Right side:
- 1-(5Z,8Z,11Z,14Z-eicosatetraenoyl)-sn-glycero-3-phosphate [1-arachidonoyl-sn-glycerol 3-phosphate(2−)]: CHEBI:74938; formula C23H37O7P, charge -2; SMILES CCCCC/C=C\C/C=C\C/C=C\C/C=C\CCCC(=O)OC[C@@H](O)COP(=O)([O-])[O-]
- choline: CHEBI:15354; formula C5H14NO, charge 1; SMILES C[N+](C)(C)CCO
- H(+) [hydron]: CHEBI:15378; formula H, charge 1; SMILES [H+]
Reaction SMILES (left to right): [H][C@@](O)(COC(=O)CCC/C=C\C/C=C\C/C=C\C/C=C\CCCCC)COP(=O)([O-])OCC[N+](C)(C)C.[H]O[H]>>CCCCC/C=C\C/C=C\C/C=C\C/C=C\CCCC(=O)OC[C@@H](O)COP(=O)([O-])[O-].C[N+](C)(C)CCO.[H+]
Status: approved, chemically balanced.

Enzymes curated in Swiss-Prot (4 proteins, 4 organisms):
- Homo sapiens (Human): ENPP2, Autotaxin (Q13822; physiological direction left-to-right; experimental; PMID:12176993)
- Rattus norvegicus (Rat): Enpp2, Autotaxin (Q64610; physiological direction left-to-right; experimental; PMID:12176993)
- Bos taurus (Bovine): ENPP2, Autotaxin (A1A4K5; physiological direction left-to-right; by similarity)
- Mus musculus (Mouse): Enpp2, Autotaxin (Q9R1E6; physiological direction left-to-right; by similarity)

Literature: PMID:12176993
